Reaction: NADH (MNXM10) + (4R)-limonene (MNXM1372147) + H(+) (MNXM1) + O2 (MNXM735438) = (4R)-perillyl alcohol (MNXM115390) + NAD(+) (MNXM8) + H2O (WATER)
Mass and charge balanced.

The same reaction in each source database:
- MetaCyc: (4R)-limonene + dioxygen + NADH + H+ => (R)-perillyl alcohol + NAD+ + H2O
- ModelSEED: NADH + O2 + H+ + (+)-Limonene = H2O + NAD + (+)-perillyl alcohol

Names: D-limonene 7-hydroxylase
EC numbers: 1.14.13
Source identifiers: MetaCyc RXN-11493, ModelSEED rxn46077
MetaNetX MNXR116975
